MNXR144359: ribitol-5-phosphate 2-dehydrogenase (NADP(+))

Reaction: D-ribitol 5-phosphate + NADP(+) = aldehydo-D-ribose 5-phosphate + H(+) + NADPH
Mass and charge balanced.
Compounds:
- D-ribitol 5-phosphate (MNXM1092921; chebi:57695), C5H11O8P, charge -2, SMILES O=P([O-])([O-])OC[C@@H](O)[C@@H](O)[C@@H](O)CO
- NADP(+) (MNXM5; chebi:58349), C21H25N7O17P3, charge -3, SMILES NC(=O)C1=CC=C[N+]([C@@H]2O[C@H](COP(=O)([O-])OP(=O)([O-])OC[C@H]3O[C@@H](N4C=NC5=C4N=CN=C5N)[C@H](OP(=O)([O-])[O-])[C@@H]3O)[C@@H](O)[C@H]2O)=C1
- aldehydo-D-ribose 5-phosphate (MNXM1363911; chebi:58273), C5H9O8P, charge -2, SMILES O=C[C@H](O)[C@H](O)[C@H](O)COP(=O)([O-])[O-]
- H(+) (MNXM1; mnx:PROTON), H, charge 1, SMILES [H+]
- NADPH (MNXM738702; chebi:57783), C21H26N7O17P3, charge -4, SMILES NC(=O)C1=CN([C@@H]2O[C@H](COP(=O)([O-])OP(=O)([O-])OC[C@H]3O[C@@H](N4C=NC5=C4N=CN=C5N)[C@H](OP(=O)([O-])[O-])[C@@H]3O)[C@@H](O)[C@H]2O)C=CC1
EC numbers: 1.1.1.405 (ribitol-5-phosphate 2-dehydrogenase (NADP(+)))

The same reaction in each source database:
- SABIO-RK 12060: H+ + NADPH + D-Ribose 5-phosphate = NADP+ + D-Ribitol 5-phosphate
